MNXR169344: reaction in the MetaNetX namespace

Reaction: 2 reduced [adrenodoxin] (MNXM1091352) + 20S-hydroxycholecalciferol (MNXM162451) + O2 (MNXM735438) = 2 oxidized [adrenodoxin] (MNXM1091353) + 20S,25-dihydroxycholecalciferol (MNXM163169) + H2O (WATER)
Not balanced or not checked.
Compounds:
- reduced [adrenodoxin] (MNXM1091352; rheaG:9998)
- 20S-hydroxycholecalciferol (MNXM162451; chebi:90983), C27H44O2, charge 0, SMILES C=C1CC[C@H](O)C/C1=C/C=C1\CCC[C@@]2(C)[C@H]1CC[C@@H]2[C@@](C)(O)CCCC(C)C
- O2 (MNXM735438; chebi:15379), O2, charge 0, SMILES O=O
- oxidized [adrenodoxin] (MNXM1091353; rheaG:9999)
- 20S,25-dihydroxycholecalciferol (MNXM163169; chebi:90984), C27H44O3, charge 0, SMILES C=C1CC[C@H](O)C/C1=C/C=C1\CCC[C@@]2(C)[C@H]1CC[C@@H]2[C@@](C)(O)CCCC(C)(C)O
- H2O (WATER; mnx:WATER), H2O, charge 0, SMILES [H]O[H]

The same reaction in each source database:
- Rhea 49212: 20S-hydroxycholecalciferol + 2 reduced [adrenodoxin] + O2 + 2 H(+) = 20S,25-dihydroxycholecalciferol + 2 oxidized [adrenodoxin] + H2O
